Automatic matches of the figure's words to Homo sapiens gene names (unchecked): ATM, IRF3, CGAS, TBK1, TRAF6, IRAK2, IRAK1, MYD88, NLRP3, IRAK4, CASP1, TLR9

Caption: The activation of ATM by DSBs leads to its coupling with NEMO in the nucleus. NEMO is phosphorylated by ATM and SUMOylated by PIASy in a PARP1‐dependent manner, which is not shown here. These modifications lead to NEMO monoubiquitination, and the ATM‐NEMO complex is transported to the cytoplasm. Here, NEMO partners with IKKb and IKKa to form the active Inhibitor of KappaB Kinase (IKK) complex. The IKK phosphorylates IkB, allowing NF‐kB to be transported to the nucleus. The most common form of NF‐kB is the heterodimer p50‐p65, shown here. The phosphorylation of IkB leads to its polyubiquitination and subsequent degradation. cGAS‐STING pathway: DSBs result in the leakage of self‐DNA into the cytosol, which is sensed by cGAS. cGAS generates second messenger cyclic GAMP. cGAMP binds to STING, which activates TANK‐binding kinase 1 (TBK1), which in turn activates IFN Regulatory Factor 3 (IRF3). Homodimerized IRF3 transports to the nucleus and activates the expression of inflammatory genes. STING also facilitates the formation of the IKK complex, which phosphorylates IkB to activate NF‐kB. TLR9 pathway: Endosomal double‐strand DNA is bound by TLR9, activating MyD88, which interacts with and activates IRAK1,2,and 4. IRAK1 and 4 dissociate from MyD88 and activate TRAF6. TRAF6 ubiquitinates NEMO, a member of the IKK complex that results in NF‐kB translocation into the nucleus. Inflammasome pathway: NLRP3 detects cytosolic DNA, leading to the assembly of the NLRP3, ASC, pro‐Caspase I inflammasome. pro‐Caspase I autoproteolytically matures to functional Caspase I, which cleaves pro‐IL1b and pro‐IL18 to generate functional IL1b and IL18.
Paper: Mechanisms of DNA damage‐mediated neurotoxicity in neurodegenerative disease. Gwyneth Welch, et al. EMBO Rep. 2022 Jun;23(6):e54217. PMC9171412, F3
Pathway figure: DNA damage initiates inflammatory signaling through DDR and cGAS‐STING. ATM‐NF‐kB pathway
